(2E)-3-(4-Hydroxyphenyl)-2-isocyanoprop-2-enoate <=> Paerucumarin
KEGG reaction R12884

[Equation]
(2E)-3-(4-Hydroxyphenyl)-2-isocyanoprop-2-enoate <=> Paerucumarin

[Compounds]
* (2E)-3-(4-Hydroxyphenyl)-2-isocyanoprop-2-enoate (C21891, C10H7NO3)
* Paerucumarin (C22449, C10H5NO4)

[Pathways]
* Biosynthesis of various other secondary metabolites (map00997)
* Biosynthesis of secondary metabolites (map01110)

[Modules]
* Paerucumarin biosynthesis, tyrosine => paerucumarin (M01068)

[Orthologs]
* paerucumarin biosynthesis protein PvcC (pvcC, K25524)
* paerucumarin biosynthesis protein PvcD (pvcD, K25525)

[Comment]
* unclear reaction
* multi-step reaction

[References]
* Clarke-Pearson MF and Brady SF. Paerucumarin, a new metabolite produced by the pvc gene cluster from Pseudomonas  aeruginosa. J Bacteriol 190:6927-30 (2008) PMID:18689486
